MNXR155457: reaction in the MetaNetX namespace

Reaction: (S)-Hydroxydecanoyl-CoA + NAD(+) = 3-oxo-dodecanoyl-coa + NADH
Not balanced or not checked.
Compounds:
- (S)-Hydroxydecanoyl-CoA (MNXM1092753; biggM:d3eccoa)
- NAD(+) (MNXM8; chebi:57540), C21H26N7O14P2, charge -1, SMILES NC(=O)C1=CC=C[N+]([C@@H]2O[C@H](COP(=O)([O-])OP(=O)([O-])OC[C@H]3O[C@@H](N4C=NC5=C4N=CN=C5N)[C@H](O)[C@@H]3O)[C@@H](O)[C@H]2O)=C1
- 3-oxo-dodecanoyl-coa (MNXM1093498; biggM:oxo3deccoa)
- NADH (MNXM10; chebi:57945), C21H27N7O14P2, charge -2, SMILES NC(=O)C1=CN([C@@H]2O[C@H](COP(=O)([O-])OP(=O)([O-])OC[C@H]3O[C@@H](N4C=NC5=C4N=CN=C5N)[C@H](O)[C@@H]3O)[C@@H](O)[C@H]2O)C=CC1

The same reaction in each source database:
- BiGG D3CCR: 9 H+ + Nicotinamide adenine dinucleotide - reduced + 3-oxo-dodecanoyl-coa = Nicotinamide adenine dinucleotide + (S)-Hydroxydecanoyl-CoA
